Ligand: AR244555
Type: synthetic organic

Targets:
MAS1 [Mas1] (antagonist, inverse agonist; pIC50 6.5; rat; PMID 22003054)
MAS1 [MAS1] (antagonist, inverse agonist; pIC50 6.7; human; PMID 22003054)